PTGIS
Organism: Homo sapiens

Complexes listed under this subunit:
Prostacyclin_byPTGIS: PTGIS x2 [CellChatDB, CellPhoneDB, PDB; PDB:3b6h, PDB:2iag]